putative aldose 1-epimerase (yeaD, UniProt P39173)

Organism: Escherichia coli K-12
EC: 5.1.3.15

Reactions catalysed:
β-D-Glucose 6-phosphate => Glucose 6-phosphate